The biosynthesis pathway of S-adenosyl methionine (SAM) and its involvement in chromatin-related processes
Metabolic Signaling to Chromatin. Shelley L. Berger, et al. Cold Spring Harb Perspect Biol. 2016 Nov;8(11):a019463. PMC5088527, F3

The biosynthesis pathway of S-adenosyl methionine (SAM) and its involvement in chromatin-related processes. SAM is an essential cofactor for PRMT, DNMT, and KMT chromatin-modifying enzymes. This pathway is metabolically influenced by the NAD salvage pathway by virtue that the SAH hydrolase (SAHH) enzyme in its biosynthesis pathway uses NAD. The primary product of SAM metabolism is SAH, which has an inhibitory effect on all the SAM-dependent chromatin-modifying complexes. SAH, S-adenosyl homocysteine; HCy, homocysteine.
